Enzyme: 3-deoxy-D-glycero-D-galacto-nonulopyranosonate 9-phosphatase
EC 3.1.3.103
Class: Hydrolases > Acting on ester bonds > Phosphoric-monoester hydrolases
Systematic name: 3-deoxy-D-glycero-D-galacto-non-2-ulopyranosonate 9-phosphohydrolase
Also called: 3-deoxy-D-glycero-D-galacto-non-2-ulopyranosonate-9-phosphate phosphatase

Reaction:
  3-deoxy-D-glycero-D-galacto-non-2-ulopyranosonate 9-phosphate + H2O = 3-deoxy-D-glycero-D-galacto-non-2-ulopyranosonate + phosphate

Reactions in KEGG:
  3-Deoxy-D-glycero-D-galacto-non-2-ulopyranosonate 9-phosphate + H2O <=> 3-Deoxy-D-glycero-D-galacto-non-2-ulopyranosonate + Orthophosphate (R11440)

Substrates:
  3-deoxy-D-glycero-D-galacto-non-2-ulopyranosonate 9-phosphate; H2O

Products:
  3-deoxy-D-glycero-D-galacto-non-2-ulopyranosonate; phosphate

Pathways:
  O-Antigen nucleotide sugar biosynthesis (map00541)
  Metabolic pathways (map01100)

Comment:
  The enzyme, characterized from the bacterium Bacteroides thetaiotaomicron, is part of the biosynthesis pathway of the sialic acid 3-deoxy-D-glycero-D-galacto-non-2-ulopyranosonate (Kdn). Kdn is abundant in extracellular glycoconjugates of lower vertebrates such as fish and amphibians, but is also found in the capsular polysaccharides of bacteria that belong to the Bacteroides genus.

Orthologs:
  3-deoxy-D-glycero-D-galacto-nononate 9-phosphatase (K21055)

History:
  EC 3.1.3.103 created 2016

References:
  Wang L et al. Human symbiont Bacteroides thetaiotaomicron synthesizes 2-keto-3-deoxy-D-glycero-D- galacto-nononic acid (KDN). Chem Biol 15:893-7 (2008) PMID:18804026
  Lu Z et al. Structure-function analysis of 2-keto-3-deoxy-D-glycero-D-galactonononate-9-phosphate phosphatase defines specificity elements in type C0 haloalkanoate dehalogenase family members. J Biol Chem 284:1224-33 (2009) PMID:18986982
